Reaction: 1-(sn-glycero-3-phospho)-1D-myo-inositol glycerophosphohydrolase
KEGG reaction R01193

[Equation]
sn-Glycero-3-phospho-1-inositol + H2O <=> myo-Inositol + sn-Glycerol 3-phosphate

[Compounds]
* H2O (C00001, H2O)
* sn-Glycerol 3-phosphate (C00093, C3H9O6P)
* myo-Inositol (C00137, C6H12O6)
* sn-Glycero-3-phospho-1-inositol (C01225, C9H19O11P)

[Substrate-product pairs]
* sn-Glycerol 3-phosphate / sn-Glycero-3-phospho-1-inositol (RC00005)
* myo-Inositol / sn-Glycero-3-phospho-1-inositol (RC00078)

[Enzymes]
* glycerophosphoinositol glycerophosphodiesterase (EC 3.1.4.44)

[Cross-references]
* RHEA: 16504
